Text mining of the figure suggests these Homo sapiens genes: MST1, SAV1, LATS2, LATS1, SRC, CDC42

Caption: a In the canonical Hippo pathway, when the pathway is ‘ON’, MST1/2 kinases phosphorylate and activate LATS1/2, leading to phosphorylation and cytoplasmic retention of the transcriptional coactivators YAP and TAZ, thereby preventing their nuclear activity. When the Hippo pathway is ‘OFF’, unphosphorylated YAP/TAZ translocate to the nucleus, bind TEAD transcription factors, and drive the expression of target genes. b The noncanonical Hippo-independent pathway promotes YAP/TAZ activation via alternative mechanisms, including integrin-mediated FAK–Src signaling. Upon upstream activation, FAK autophosphorylates at Tyr397, creating an SH2-binding site that recruits Src family kinases. Activated FAK and Src reciprocally phosphorylate each other and downstream targets, ultimately promoting YAP activity via two complementary mechanisms: (1) direct Src-mediated tyrosine phosphorylation of YAP, which enhances its nuclear localization and transcriptional function and (2) an integrin-FAK–CDC42–PP1A cascade that removes LATS-added inhibitory phosphates from YAP, facilitating its nuclear accumulation. Created in BioRender. Kim, H. (2025) https://BioRender.com/1vsxkc6
Paper: The multifaceted role of YAP in the tumor microenvironment and its therapeutic implications in cancer. Hyung-Sik Kim, et al. Exp Mol Med. 2025 Oct;57(10). PMC12586452, F1
Pathway figure: Canonical and noncanonical regulation of YAP/TAZ activity
